A biochemical reaction

Equation
15,16-Dihydrobiliverdin + Reduced ferredoxin <=> (3Z)-Phycoerythrobilin + Oxidized ferredoxin

Compounds
* Reduced ferredoxin (C00138)
* Oxidized ferredoxin (C00139)
* (3Z)-Phycoerythrobilin (C05912, C33H38N4O6)
* 15,16-Dihydrobiliverdin (C11630, C33H36N4O6)

Substrate-product pairs
* (3Z)-Phycoerythrobilin / 15,16-Dihydrobiliverdin (RC01574)

Pathways
* Porphyrin metabolism (map00860)
* Biosynthesis of secondary metabolites (map01110)

This reaction is (3Z)-phycoerythrobilin:ferredoxin oxidoreductase.
KEGG reaction R05819

Enzymes
* phycoerythrobilin:ferredoxin oxidoreductase (EC 1.3.7.3)

Orthologs
* phycoerythrobilin:ferredoxin oxidoreductase (pebB, K05370)

Cross-references
* RHEA: 22095
